semaphorin
Organism: Homo sapiens
Source: OmniPath, functional category of intercellular communication
Parent category: ligand

Members (7):
- SEMA3A, SEMA3B, SEMA3C, SEMA3D, SEMA3E, SEMA3F, SEMA3G